Organism: Pseudomonas aeruginosa PAO1
Location: Cytoplasm
General function: Involved in ATP binding
Specific function: Cell wall formation

Metabolites
Adenosine triphosphate; ADP; D-Alanine; D-Alanyl-D-alanine; Hydrogen ion; Inorganic phosphate; Phosphate

Gene Ontology
Component: cell part; cell wall; cytoplasm; external encapsulating structure; intracellular part
Function: acid-amino acid ligase activity; adenyl nucleotide binding; adenyl ribonucleotide binding; ATP binding; binding; catalytic activity; D-alanine-D-alanine ligase activity; ligase activity; ligase activity, forming carbon-nitrogen bonds; nucleoside binding; purine nucleoside binding
Process: aminoglycan metabolic process; carbohydrate metabolic process; glycosaminoglycan metabolic process; metabolic process; peptidoglycan biosynthetic process; peptidoglycan metabolic process; polysaccharide metabolic process; primary metabolic process

Protein: D-alanine--D-alanine ligase B (ddlB, PA4410); also called D-Ala-D-Ala ligase B, D-alanylalanine synthetase B